Pathway figure: A model of the serine proteases cascades regulating the Toll pathway in Tenebrio
Paper: Proteolytic Cascade for the Activation of the Insect Toll Pathway Induced by the Fungal Cell Wall Component. Kyung-Baeg Roh, et al. J Biol Chem. 2009 Jul 17;284(29):19474-19481. PMC2740573, F5

Caption: A model of the serine proteases cascades regulating the Toll pathway in Tenebrio. When the β-1,3-glucan of fungi is exposed to the insect, Tenebrio GNBP3 binds to β-1,3-glucan and then recruits pro-MSP. In the presence of Ca2+, the β-1,3-glucan/GNBP3 complex induces activation of pro-MSP to activated MSP (aMSP). The aMSP converts pro-SAE to activated SAE (aSAE), which subsequently converts the pro-SPE to activated SPE (aSPE). The aSPE cleaves pro-Spätzle to processed Spätzle leading to the production of AMPs such as Tenecin 1 and Tenecin 2 via the Toll receptor. The Lys-type PG-dependent Tenebrio Toll signaling pathway was previously reported by our group ().
